# PI4KA, phosphatidylinositol 4-kinase, catalytic, alpha (Macaca mulatta)

Lipid-related gene in the LIPID MAPS Proteome Database (LMP014539). Gene ID 698020.

Alternate names: phosphatidylinositol 4-kinase, catalytic, alpha;
Map Location: chromosome:10